iACB23LX: Novel high-quality model of A. baumannii ATCC 17978 (BioModels MODEL2309120001): Lysine biosynthesis
Organism: Acinetobacter baumannii ATCC 17978
15 reactions and 15 genes.

1. Aspartate kinase (ASPK), EC 2.7.2.4
   L-Aspartate + ATP <-> 4-Phospho-L-aspartate + ADP  (cytosol)
   Genes: YP_001084174.1

2. Aspartate-semialdehyde dehydrogenase (ASAD), EC 1.2.1.11
   L-Aspartate 4-semialdehyde + NADP+ + Phosphate <-> 4-Phospho-L-aspartate + H+ + NADPH  (cytosol)
   Genes: YP_001083484.1

3. N-acetyl-L,L-diaminopimelate deacetylase (DAPDA), EC 3.5.1.47
   H2O + N6-Acetyl-LL-2,6-diaminoheptanedioate <-> LL-2,6-Diaminoheptanedioate + Acetate  (cytosol)
   Genes: YP_001085608.1

4. Diaminopimelate epimerase (DAPE), EC 5.1.1.7
   LL-2,6-Diaminoheptanedioate <-> Meso-2,6-Diaminoheptanedioate  (cytosol)
   Genes: YP_001085650.1

5. Diaminopimelate decarboxylase (DAPDC), EC 4.1.1.20
   Meso-2,6-Diaminoheptanedioate + H+ -> CO2 + L-Lysine  (cytosol)
   Genes: YP_001083087.1 or YP_001085651.1

6. UDP-N-acetylmuramoyl-L-alanyl-D-glutamyl-meso-2,6-diaminopimelate synthetase (UAAGDS), EC 6.3.2.13
   Meso-2,6-Diaminoheptanedioate + ATP + UDP-N-acetylmuramoyl-L-alanyl-D-glutamate -> ADP + H+ + Phosphate + UDP-N-acetylmuramoyl-L-alanyl-D-gamma-glutamyl-meso-2,6-diaminopimelate  (cytosol)
   Genes: YP_001086198.1

7. UDP-N-acetylmuramoyl-L-alanyl-D-glutamyl-meso-2,6-diaminopimeloyl-D-alanyl-D-alanine synthetase (UGMDDS), EC 6.3.2.10
   D-Alanyl-D-alanine + ATP + UDP-N-acetylmuramoyl-L-alanyl-D-gamma-glutamyl-meso-2,6-diaminopimelate -> ADP + H+ + Phosphate + UDP-N-acetylmuramoyl-L-alanyl-D-glutamyl-meso-2,6-diaminopimeloyl-D-alanyl-D-alanine  (cytosol)
   Genes: YP_001086197.1

8. Dihydrodipicolinate reductase (NADH) reversible (DHDPRx_r), EC 1.3.1.26
   2,3-Dihydrodipicolinate + H+ + NADH -> NAD+ + 2,3,4,5-Tetrahydrodipicolinate  (cytosol)
   Genes: YP_001086433.1

9. Tetrahydrodipicolinate succinylase (THDPS), EC 2.3.1.117
   H2O + Succinyl-CoA + 2,3,4,5-Tetrahydrodipicolinate -> CoA + N-Succinyl-2-L-amino-6-oxoheptanedioate  (cytosol)
   Genes: YP_001085558.1

10. Succinyldiaminopimelate transaminase (SDPTA), EC 2.6.1.17
   2-Oxoglutarate + N-Succinyl-LL-2,6-diaminoheptanedioate <-> L-Glutamate + N-Succinyl-2-L-amino-6-oxoheptanedioate  (cytosol)
   Genes: YP_001084503.1

11. 2 aminoadipate transaminase (AATA), EC 2.6.1.39
   2 Oxoadipate + L-Glutamate <-> L 2 Aminoadipate + 2-Oxoglutarate  (cytosol)
   Genes: YP_001086428.1

12. Dihydrodipicolinate reductase (NADPH) (DHDPRy), EC 1.3.1.26
   2,3-Dihydrodipicolinate + H+ + NADPH -> NADP+ + 2,3,4,5-Tetrahydrodipicolinate  (cytosol)
   Genes: YP_001086433.1

13. Succinyl-diaminopimelate desuccinylase (SDPDS), EC 3.5.1.18
   H2O + N-Succinyl-LL-2,6-diaminoheptanedioate -> LL-2,6-Diaminoheptanedioate + Succinate  (cytosol)
   Genes: YP_001085818.1

14. Homoserine dehydrogenase  NADH   irreversible (HSDxi), EC 1.1.1.3
   L-Aspartate 4-semialdehyde + H+ + NADH -> L-Homoserine + NAD+  (cytosol)
   Genes: YP_001083316.2 or YP_001084740.1

15. Homoserine dehydrogenase (NADPH) (HSDy), EC 1.1.1.3
   L-Homoserine + NADP+ <-> L-Aspartate 4-semialdehyde + H+ + NADPH  (cytosol)
   Genes: YP_001083316.2 or YP_001084740.1